enabled by ATG15 Scer
Organism: Saccharomyces cerevisiae S288C
Type: Gene Ontology causal activity model
Gene products: ATG15

Activities:
1. glycerophospholipase activity, enabled by ATG15 [PMID 37917025]
   occurs in: vacuole [PMID 37917025]